Galactofuranosyltransferase GlfT1 (glfT1, UniProt P9WMX2)

Organism: Mycobacterium tuberculosis CDC1551
EC: 2.4.1.287

Function:
Involved in the biosynthesis of the arabinogalactan (AG) region of the mycolylarabinogalactan-peptidoglycan (mAGP) complex, an essential component of the mycobacterial cell wall. Catalyzes the transfer of the first two galactofuranosyl (Galf) units from UDP-galactofuranose (UDP-Galf) onto the rhamnosyl-GlcNAc-diphospho-decaprenol (Rha-GlcNAc-PP-C50) acceptor, yielding galactofuranosyl-galactofuranosyl-rhamnosyl-GlcNAc-diphospho-decaprenol (Galf-Galf-Rha-GlcNAc-PP-C50). Thus, GlfT1 is the initiator of galactan synthesis, while GlfT2 continues with the subsequent polymerization events.

Reactions catalysed:
UDP-D-Galacto-1,4-furanose + GL-2 <=> Uridine 5'-diphosphate + GL-3
UDP-D-Galacto-1,4-furanose + GL-3 <=> Uridine 5'-diphosphate + GL-4